Data on one enzyme class from the literature (BRENDA)
Reaction: L-carnitine + a [Co(I) quaternary-amine-specific corrinoid protein] = a [methyl-Co(III) quaternary-amine-specific corrinoid protein] + L-norcarnitine

Kountz, D.; Behrman, E.; Zhang, L.; Krzycki, J. MtcB, a member of the MttB superfamily from the human gut acetogen Eubacterium limosum, is a cobalamindependent carnitine demethylase (2020), J. Biol. Chem., 295, 11971-11981 .
Organisms: Eubacterium limosum
Substrates and products: gamma-butyrobetaine + cob(I)alamin -> methylcob(I)alamin + 4-(dimethylamino)butanoate (reaction rate is considerably lower than the rate of the enzyme with L-carnitine); L-carnitine + Co(I)-MtqC -> methyl-Co(I)-MtqC + L-norcarnitine (MtqC i.e. a corrinoid-binding protein); L-carnitine + cob(I)alamin -> methylcob(I)alamin + L-norcarnitine; recombinant MtcB methylates either cob(I)alamin or Co(I)-MtqC in the presence of L-carnitine and, to a much lesser extent, gamma-butyrobetaine. No methyl donors: choline, glycine betaine, proline betaine, trimethylamine, or tetramethylammonium
KM: 0.4 mM for L-carnitine (pH 7.2, 37°C); 1.34 mM for cob(I)alamin (pH 7.2, 37°C)
Function: physiological function (the enzyme is a component of a system that transfers a methyl group from L-carnitine to tetrahydrofolate, as part of an L-carnitine degradation pathway)
Expression: MtcB constitutes 2.9 mol% of detected proteins from L-carnitine-grown cells. MtcB is not detectable in lactate-grown cells; up-regulated (expression is induced by grown on L-carnitine)
Cloning: expression in Escherichia coli

Enzyme: EC 2.1.1.383: L-carnitinecorrinoid protein Co-methyltransferase.
Class: Transferases > Transferring one-carbon groups > Methyltransferases
Synonyms: C7955_10966, MtcB
MetaCyc pathways: L-carnitine degradation IV
Kountz 2020, Protein: A0A317RMF0
Kountz 2020, Names used: C7955_10966; MtcB